Type: peptide

Targets:
1. V1A receptor [AVPR1A] (antagonist; pKi 9.3; human; PMID 9322919)
2. V1B receptor [AVPR1B] (antagonist; pKi 8.7; human; PMID 9322919)
3. V2 receptor [AVPR2] (antagonist; pKi 6.4; human; PMID 9322919)

Ligand: OH-LVA